Calcium
Organism: Mus musculus

Receptors in cell-cell communication lists:
1. Ano1 (Anoctamin-1): listed by MEBOCOST; metabolite channel
2. Casr (Extracellular calcium-sensing receptor): listed by MEBOCOST; metabolite receptor
3. Gja1 (Gap junction alpha-1 protein): listed by MEBOCOST; metabolite channel
4. Gja10 (Gap junction alpha-10 protein): listed by MEBOCOST; metabolite channel
5. Gja3 (Gap junction alpha-3 protein): listed by MEBOCOST; metabolite channel
6. Gja4 (Gap junction alpha-4 protein): listed by MEBOCOST; metabolite channel
7. Gja5 (Gap junction alpha-5 protein): listed by MEBOCOST; metabolite channel
8. Gja6 (Gap junction alpha-6 protein): listed by MEBOCOST; metabolite channel
9. Gja8 (Gap junction alpha-8 protein): listed by MEBOCOST; metabolite channel
10. Gjb1 (Gap junction beta-1 protein): listed by MEBOCOST; metabolite channel
11. Gjb2 (Gap junction beta-2 protein): listed by MEBOCOST; metabolite channel
12. Gjb3 (Gap junction beta-3 protein): listed by MEBOCOST; metabolite channel
13. Gjb4 (Gap junction beta-4 protein): listed by MEBOCOST; metabolite channel
14. Gjb5 (Gap junction beta-5 protein): listed by MEBOCOST; metabolite channel
15. Gjb6 (Gap junction beta-6 protein): listed by MEBOCOST; metabolite channel
16. Gjc1 (Gap junction gamma-1 protein): listed by MEBOCOST; metabolite channel
17. Gjc2 (Gap junction gamma-2 protein): listed by MEBOCOST; metabolite channel
18. Gjc3 (Gap junction gamma-3 protein): listed by MEBOCOST; metabolite channel
19. Gjd2 (Gap junction delta-2 protein): listed by MEBOCOST; metabolite channel
20. Gjd3 (Gap junction delta-3 protein): listed by MEBOCOST; metabolite channel
21. Gjd4 (Gap junction delta-4 protein): listed by MEBOCOST; metabolite channel
22. Gje1 (Gap junction epsilon-1 protein): listed by MEBOCOST; metabolite channel
23. Htr3a (5-hydroxytryptamine receptor 3A): listed by MEBOCOST; metabolite receptor
24. Itpr1 (Inositol 1,4,5-trisphosphate-gated calcium channel ITPR1): listed by MEBOCOST; metabolite receptor
25. Itpr2 (Inositol 1,4,5-trisphosphate-gated calcium channel ITPR2): listed by MEBOCOST; metabolite receptor
26. Itpr3 (Inositol 1,4,5-trisphosphate-gated calcium channel ITPR3): listed by MEBOCOST; metabolite receptor
27. Kcnn1 (Small conductance calcium-activated potassium channel protein 1): listed by MEBOCOST; metabolite channel
28. Kcnn2 (Small conductance calcium-activated potassium channel protein 2): listed by MEBOCOST; metabolite channel
29. Ryr1 (Ryanodine receptor 1): listed by MEBOCOST; metabolite receptor
30. Ryr2 (Ryanodine receptor 2): listed by MEBOCOST; metabolite receptor
31. Ryr3 (Ryanodine receptor 3): listed by MEBOCOST; metabolite receptor
32. Trpc5 (Short transient receptor potential channel 5): listed by MEBOCOST; metabolite receptor; channel
33. Trpm2 (Transient receptor potential cation channel subfamily M member 2): listed by MEBOCOST; metabolite receptor
34. Trpm4 (Transient receptor potential cation channel subfamily M member 4): listed by MEBOCOST; metabolite receptor; channel
35. Trpm6 (Transient receptor potential cation channel subfamily M member 6): listed by MEBOCOST; metabolite receptor; channel